Major Outer Membrane Proteins (SEED subsystem)

Functional roles, each with the reactions it catalyses.

Maltoporin (maltose/maltodextrin high-affinity receptor, phage lambda receptor protein)
  rxn05170: H2O [inside] + ATP [inside] + Maltose [outside] => ADP [inside] + Phosphate [inside] + H+ [inside] + Maltose [inside]
  rxn05607: Phosphoenolpyruvate [inside] + Maltose [outside] => Pyruvate [inside] + maltose-6-phosphate [inside]
  rxn05608: H2O [inside] + ATP [inside] + Amylotriose [outside] => ADP [inside] + Phosphate [inside] + H+ [inside] + Amylotriose [inside]
  rxn10174: H2O [inside] + ATP [inside] + Maltohexaose [outside] => ADP [inside] + Phosphate [inside] + H+ [inside] + Maltohexaose [inside]

Class: Cell Wall and Capsule > Gram-Negative cell wall components